Organism: Metallosphaera sedula (strain ATCC 51363 / DSM 5348 / JCM 9185 / NBRC 15509 / TH2)

Sub-pathway: L-valine from pyruvate
Step 2 of 4: Ketol-acid reductoisomerase (NAD(P)(+)), gene ilvC (Msed_1927), UniProt A4YI15, EC 1.1.1.383
  (2R)-2,3-dihydroxy-3-methylbutanoate + NAD(+) = (2S)-2-acetolactate + NADH + H(+) [RHEA:30627] PMID:25172159
  (2R)-2,3-dihydroxy-3-methylbutanoate + NADP(+) = (2S)-2-acetolactate + NADPH + H(+) [RHEA:22068] PMID:25172159
  Cofactors: Mg(2+)
  Evidence for the pathway: by sequence model
Step 3 of 4: Dihydroxy-acid dehydratase, gene ilvD (Msed_0711), UniProt A4YEN4, EC 4.2.1.9
  (2R)-2,3-dihydroxy-3-methylbutanoate => 3-methyl-2-oxobutanoate + H2O [RHEA:24809]
  (2R,3R)-2,3-dihydroxy-3-methylpentanoate => (S)-3-methyl-2-oxopentanoate + H2O [RHEA:27694]
  Cofactors: [2Fe-2S] cluster, Mg(2+)
  Function: Functions in the biosynthesis of branched-chain amino acids. Catalyzes the dehydration of (2R,3R)-2,3-dihydroxy-3-methylpentanoate (2,3-dihydroxy-3-methylvalerate) into 2-oxo-3-methylpentanoate (2-oxo-3-methylvalerate) and of (2R)-2,3-dihydroxy-3-methylbutanoate (2,3-dihydroxyisovalerate) into 2-oxo-3-methylbutanoate (2-oxoisovalerate), the penultimate precursor to L-isoleucine and L-valine, respectively.
  Evidence for the pathway: by sequence model

Pathway: L-valine biosynthesis (amino-acid biosynthesis) in Metallosphaera sedula (strain ATCC 51363 / DSM 5348 / JCM 9185 / NBRC 15509 / TH2).
